NAV1 (Homo sapiens): relations recorded in Comparative Toxicogenomics Database
Pathway Commons computed the links between genes from records about chemicals. Many just mean that two genes share a chemical or a treatment in the cited papers.

NAV1 has its expression controlled by FGF2 [PMID 37664457]; INS [PMID 28628672]; NOG [PMID 27188386]; TGFB1 [PMID 30165855].
NAV1 is affected by 17beta-estradiol [PMID 30165855]; 17beta-hydroxy-17-methylestra-4,9,11-trien-3-one [PMID 16751804]; 2,3,7,8-tetrachlorodibenzodioxine [PMID 17555868, 19933214, 32109520]; 3-isobutyl-1-methyl-7H-xanthine [PMID 28628672]; 4,4'-sulfonyldiphenol [PMID 28628672, 34186270]; 5-aza-2'-deoxycytidine [PMID 28458013]; CGP 52608 [PMID 28238834]; Copper [PMID 31162603]; FR900359 [PMID 37730182]; N(alpha)-methyl-L-tryptophan [PMID 31054353]; S-(1,2-dichlorovinyl)-L-cysteine [PMID 35811015]; aflatoxin B1 [PMID 27153756, 28458013, 32234424]; all-trans-retinoic acid [PMID 21934132]; antimycin A [PMID 33512557]; arsenite(3-) [PMID 23974009]; benzo[a]pyrene [PMID 20064835, 24464499, 27901495]; bis(2-ethylhexyl) phthalate [PMID 31163220]; bisphenol A [PMID 31601247, 34186270]; bisphenol F [PMID 28628672]; butanal [PMID 26079696]; cadmium atom [PMID 35301059]; calcitriol [PMID 16002434]; chelator [PMID 31162603]; cisplatin [PMID 19561079, 27392435]; cobalt dichloride [PMID 19320972].
NAV1 is affected by colforsin daropate hydrochloride [PMID 16751804]; deguelin [PMID 33512557]; dexamethasone [PMID 22733784, 25047013, 28628672]; dorsomorphin [PMID 27188386]; doxorubicin [PMID 29803840]; entinostat [PMID 26272509, 27188386]; fenpyroximate [PMID 33512557]; indometacin [PMID 28628672]; mercury dibromide [PMID 26272509, 27188386]; methylmercury chloride [PMID 23179753, 26272509, 27188386, 28001369]; nickel atom [PMID 25583101]; panobinostat [PMID 26272509, 27188386]; paracetamol [PMID 29067470]; phenylmercury acetate [PMID 26272509, 27188386]; picoxystrobin [PMID 33512557]; pyrimidifen [PMID 33512557]; rotenone [PMID 33512557]; silicon dioxide [PMID 25895662]; sodium arsenite [PMID 25493608]; sunitinib [PMID 31533062]; temozolomide [PMID 31758290]; thifluzamide [PMID 33512557]; trichostatin A [PMID 24935251, 26272509, 27188386]; triclosan [PMID 30510588]; troglitazone [PMID 19140230].
NAV1 is affected by valproic acid [PMID 23179753, 24383497, 24935251, 25979313, 26272509, 27188386 and 2 more]; vorinostat [PMID 26272509, 27188386]; zoledronic acid [PMID 24714768].
NAV1 is in a complex with RORA.